Regulon: L13_leader regulon
Species: Streptococcus pyogenes M1 GAS
Database: RegPrecise 3
Biological process: Ribosome biogenesis
Regulator family: RF00555
Regulog: L13_leader - Streptococcaceae
Regulator type: RNA regulatory element
Size: 2 genes in 1 operons
Method: comparative genomics reconstruction; positions are relative to the first gene's start codon

Regulated operons:
Operon rplM-rpsI
  Element: CGGTATTGTTTACCC... at -110 (score 54.2)
  rplM (SPy1932): LSU ribosomal protein L13p (L13Ae)
  rpsI (SPy1931): SSU ribosomal protein S9p (S16e)
